Pathway figure: Mechanistic map illustrates the role of NDUFA6-DT as a sponge for miR-455-3p in gliomas, disrupting its ability to suppress YWHAH/YWHAG expression
Paper: LncRNA NDUFA6-DT: A Comprehensive Analysis of a Potential LncRNA Biomarker and Its Regulatory Mechanisms in Gliomas. Ruiting Huang, et al. Genes (Basel). 2024 Apr;15(4). PMC11050413, F10
Text mining of the figure suggests these Homo sapiens genes: YWHAH, YWHAG, BAD, NDUFA6-DT, CDC25B, CDC25C

Caption: The mechanistic map illustrates the role of NDUFA6-DT as a sponge for miR-455-3p in gliomas, disrupting its ability to suppress YWHAH/YWHAG expression. This influences the regulation of the PI3K-AKT and HIPPO signaling pathways and the cell cycle, subsequently affecting tumor cell survival and apoptosis. Reduced NDUFA6-DT expression in disease states correlates with elevated tumor cell survival and apoptosis
